A KEGG ortholog group

Reactions catalysed
  Methanophenazine + Hydrogen <=> Dihydromethanophenazine (R09095)

Functional classification
  KEGG Orthology (KO) > Not Included in Pathway or Brite > Unclassified: metabolism > Enzymes with EC numbers
  Enzymes > 1. Oxidoreductases > 1.12  Acting on hydrogen as donor > 1.12.98  With other, known, physiological acceptors > 1.12.98.3  Methanosarcina-phenazine hydrogenase

This ortholog is methanophenazine hydrogenase, cytochrome b subunit.
KEGG ortholog K14069
Symbol: vhoC, vhtC
EC: 1.12.98.3

Cross-references
  COG: COG2864
  GO: 0051911
  TC: 3.D.7.1

References
  Deppenmeier U. Different structure and expression of the operons encoding the membrane-bound hydrogenases from Methanosarcina mazei Go1. Arch Microbiol 164:370-6 (1995) PMID:8572889
  Thauer RK et al. Methanogenic archaea: ecologically relevant differences in energy conservation. Nat Rev Microbiol 6:579-91 (2008) doi:10.1038/nrmicro1931
